hsa-miR-4741
Mus musculus, miRTarBase

Content: experimentally tested microRNA to target interactions; genes are those of the organism named

Weak evidence from HITS-CLIP聽, PMID 24038734 (1):
- Mill2 (MHC I like leukocyte 2)
